SUFU (Homo sapiens): relations recorded in PhosphoSitePlus

SUFU has its phosphorylation controlled by GSK3B [PMID 19276368, 20071362, 20363803, 21317289, 21712546, 22424773 and 7 more]; PRKACA [PMID 19276368, 19651622, 20071362, 20363803, 20815410, 21317289 and 17 more].
SUFU has its state changed by GSK3B [PMID 16371461, 16611981, 16705181, 19276368, 20071362, 20363803 and 10 more]; PRKACA [PMID 16371461, 16421275, 16611981, 16705181, 17283082, 19056373 and 24 more].